Organism: Homo sapiens
Source: PhosphoSitePlus regulatory sites

Modified sites with a known effect (1):
- S81 phosphorylation: AYSSILSsLGENPQR | domain GTP_cyclohydroI | function: molecular association, regulation; enzymatic activity, induced | protein binding: GCHFR (disrupted) | PMID 17704208; 19926872

Protein: GCH1 (GTP cyclohydrolase 1)
Protein type: Cofactor and Vitamin Metabolism - folate biosynthesis; EC 3.5.4.16; Hydrolase
UniProt: P30793
